# phenanthrene 9,10-monooxygenase
KEGG reaction R05653

[Equation]
Phenanthrene + Oxygen + NADH + H+ <=> Phenanthrene-9,10-oxide + H2O + NAD+

[Compounds]
  H2O (C00001, H2O)
  NAD+ (C00003, C21H28N7O14P2)
  NADH (C00004, C21H29N7O14P2)
  Oxygen (C00007, O2)
  H+ (C00080, H)
  Phenanthrene (C11422, C14H10)
  Phenanthrene-9,10-oxide (C11429, C14H10O)

[Substrate-product pairs]
  NAD+ / NADH (RC00001)
  Phenanthrene / Phenanthrene-9,10-oxide (RC01444)

[Pathways]
  Polycyclic aromatic hydrocarbon degradation (map00624)
  Microbial metabolism in diverse environments (map01120)

[Enzymes]
  (EC 1.14.13.-)
